# Fluvoxamine
KEGG compound C07571

Properties
- Formula: C15H21F3N2O2
- Exact mass: 318.1555
- Mol weight: 318.33

Comment
- Same as: D07984

Cross-references
- CAS: 54739-18-3
- PubChem: 9774
- ChEBI: 5138
- PDB-CCD: FVX[PDBj]
- NIKKAJI: J11.936I
